Reaction: H2O + N-Formyl-Nle-Ala-NH2 <-> Formate + Nle-Ala-NH2 (SABIO-RK)

Arabidopsis thaliana: peptide deformylase (EC 3.5.1.88), PDF1B (Q9FUZ2). Source: Distinctive features of the two classes of eukaryotic peptide deformylases (PMID 11733990).
  - H2O + N-Formyl-Nle-Ala-NH2 => Formate + Nle-Ala-NH2; cofactor Ni2+; rate law Michaelis-Menten; recombinant; pH 7.5, 37 °C; kcat 15 ± 3 s^-1